MNXR185207: reaction in the MetaNetX namespace

Reaction: diphosphate (MNXM11) + A-5-prime-PP-5-prime-DNA (MNXM744169) = a 5'-phospho-[DNA] (MNXM14929) + H(+) (MNXM1) + ATP (MNXM3)
Mass and charge balanced.
Compounds:
- diphosphate (MNXM11; chebi:33019), HO7P2, charge -3, SMILES [H]OP(=O)([O-])OP(=O)([O-])[O-]
- A-5-prime-PP-5-prime-DNA (MNXM744169; seedM:cpd36107), C15H19N5O15P3*2, charge -3, SMILES [*]OP(=O)([O-])O[C@H]1C[C@H]([*])O[C@@H]1COP(=O)([O-])OP(=O)([O-])OC[C@H]1O[C@@H](N2C=NC3=C(N)N=CN=C32)[C@H](O)[C@@H]1O
- a 5'-phospho-[DNA] (MNXM14929; metacycM:5-Phospho-DNA), C5H7O9P2*2, charge -3, SMILES [*]OP(=O)([O-])O[C@H]1C[C@H]([*])O[C@@H]1COP(=O)([O-])[O-]
- H(+) (MNXM1; mnx:PROTON), H, charge 1, SMILES [H+]
- ATP (MNXM3; chebi:30616), C10H12N5O13P3, charge -4, SMILES NC1=NC=NC2=C1N=CN2[C@@H]1O[C@H](COP(=O)([O-])OP(=O)([O-])OP(=O)([O-])[O-])[C@@H](O)[C@H]1O

The same reaction in each source database:
- ModelSEED rxn43517: ATP + 5-Phospho-DNA = PPi + A-5-prime-PP-5-prime-DNA
